Spint1
Organism: Mus musculus
Protein name: Kunitz-type protease inhibitor 1

Receptors in cell-cell communication lists:
St14 (Suppressor of tumorigenicity 14 protein homolog): listed by Cain 2020, CellTalkDB, LIANA mouse consensus, OmniPath ligrecextra, Skelly 2018; PMID 21840293, 16713569, 10373425, 23443661